Organism: Clostridium beijerinckii (strain ATCC 51743 / NCIMB 8052) (Clostridium acetobutylicum)

Sub-pathway: glycine from L-serine
Step 1 of 1: Serine hydroxymethyltransferase, gene glyA (Cbei_1868), UniProt A6LUK9, EC 2.1.2.1
  (6R)-5,10-methylene-5,6,7,8-tetrahydrofolate + glycine + H2O = (6S)-5,6,7,8-tetrahydrofolate + L-serine [RHEA:15481]
  Cofactors: pyridoxal 5'-phosphate
  Location: Cytoplasm
  Evidence for the pathway: by sequence model

Pathway: glycine biosynthesis (amino-acid biosynthesis) in Clostridium beijerinckii (strain ATCC 51743 / NCIMB 8052) (Clostridium acetobutylicum).
